DKC1
Organism: Homo sapiens
Identifier: O60832
Protein name: H/ACA ribonucleoprotein complex subunit DKC1

Regulation collected from pathway and interaction resources:
1. WRAP53 (Telomerase Cajal body protein 1) activates DKC1 [HINT, Lit-BM-17, Wang; PMID 19179534, 25416818, 25467444, 26496610, 33883742, 33961781, 34782750, 35418675, 38272871]
2. NHP2 (H/ACA ribonucleoprotein complex subunit 2) activates DKC1 [HINT, Wang; PMID 33883742, 33961781, 34782750, 35271311, 35418675, 38272871]
3. RUVBL2 (RuvB-like 2) activates DKC1 [HINT, Wang; PMID 18358808, 19179534, 33961781, 35271311]
4. RUVBL1 (RuvB-like 1) activates DKC1 [HINT, HPRD, IntAct, SPIKE, Wang; PMID 18358808, 19179534, 33961781]
5. MYC (Myc proto-oncogene protein) activates DKC1 [SPIKE; PMID 17093053]
6. Signalling regulators without a cited paper, each inhibits DKC1: CDKN1B, IFNG, IRF1, PIF1 [Wang]
7. Signalling regulators without a cited paper, each activates DKC1: IL2, UBE3A [Wang]
8. MYC (Myc proto-oncogene protein) induces transcription of DKC1 [ARACNe-GTEx, DoRothEA-A, HTRI, HTRIdb, RegNetwork, TRED, DoRothEA confidence A; PMID 12695333]
9. SP1 (Transcription factor Sp1) induces transcription of DKC1 [ExTRI, NTNU.Curated, RegNetwork, TRED, DoRothEA confidence D; PMID 12137939]
10. hsa-miR-150 targets the mRNA of DKC1 [ncRDeathDB; PMID 21502955]
11. hsa-miR-150-3p targets the mRNA of DKC1 [ncRDeathDB; PMID 21502955]
12. hsa-miR-326 targets the mRNA of DKC1 [miRTarBase; PMID 37426487]
13. Binding partners, no direction known: EEF1G [HPRD, SPIKE; PMID 16169070]; EIF3F [HPRD, SPIKE; PMID 16169070]; LYPLA2 [HPRD, SPIKE; PMID 16169070]; NAF1 [HINT, IntAct; PMID 16601202, 19179534, 26496610, 33961781, 35271311, 16618814]; SHQ1 [BioGRID, HINT, IntAct; PMID 25553844, 22085966, 29178645, 33961781]; SSR1 [HPRD, SPIKE; PMID 16169070]

Intercellular roles and location: intracellular, transmembrane